MNXR200754: reaction in the MetaNetX namespace

Reaction: diphosphate + 11-oxo-(5Z,8Z,12E,14Z)-eicosatetraenoyl-CoA + AMP = 11-oxo-(5Z,8Z,12E,14Z)-eicosatetraenoate + ATP + CoA
Mass and charge balanced.
Compounds:
- diphosphate (MNXM11; chebi:33019), HO7P2, charge -3, SMILES [H]OP(=O)([O-])OP(=O)([O-])[O-]
- 11-oxo-(5Z,8Z,12E,14Z)-eicosatetraenoyl-CoA (MNXM468317; chebi:136577), C41H60N7O18P3S, charge -4, SMILES CCCCC/C=C\C=C\C(=O)C/C=C\C/C=C\CCCC(=O)SCCNC(=O)CCNC(=O)[C@H](O)C(C)(C)COP(=O)([O-])OP(=O)([O-])OC[C@H]1O[C@@H](N2C=NC3=C2N=CN=C3N)[C@H](O)[C@@H]1OP(=O)([O-])[O-]
- AMP (MNXM728294; chebi:456215), C10H12N5O7P, charge -2, SMILES NC1=NC=NC2=C1N=CN2[C@@H]1O[C@H](COP(=O)([O-])[O-])[C@@H](O)[C@H]1O
- 11-oxo-(5Z,8Z,12E,14Z)-eicosatetraenoate (MNXM163102; chebi:90697), C20H29O3, charge -1, SMILES CCCCC/C=C\C=C\C(=O)C/C=C\C/C=C\CCCC(=O)[O-]
- ATP (MNXM3; chebi:30616), C10H12N5O13P3, charge -4, SMILES NC1=NC=NC2=C1N=CN2[C@@H]1O[C@H](COP(=O)([O-])OP(=O)([O-])OP(=O)([O-])[O-])[C@@H](O)[C@H]1O
- CoA (MNXM727276; chebi:57287), C21H32N7O16P3S, charge -4, SMILES CC(C)(COP(=O)([O-])OP(=O)([O-])OC[C@H]1O[C@@H](N2C=NC3=C2N=CN=C3N)[C@H](O)[C@@H]1OP(=O)([O-])[O-])[C@@H](O)C(=O)NCCC(=O)NCCS

The same reaction in each source database:
- Rhea 52360: 11-oxo-(5Z,8Z,12E,14Z)-eicosatetraenoate + ATP + CoA = 11-oxo-(5Z,8Z,12E,14Z)-eicosatetraenoyl-CoA + AMP + diphosphate
